Curated chemical-gene interactions, Comparative Toxicogenomics Database
Organism: Cavia porcellus

The compound results in decreased activity of protein:
- CFTR (PMID 15140627)

Compound: 9-anthroic acid (MeSH C010030)
